Type: small molecule
Organism: Homo sapiens

Curated causal relations that act on it:
- TYMP (Thymidine phosphorylase) down-regulates the quantity of [this small molecule] by chemical modification.
  Evidence (PMID 24407036; Homo sapiens): Human Thymidine Phosphorylase (HTP), also known as the platelet-derived endothelial cell growth factor (PD-ECGF) or gliostatin, catalyzes the reversible phosphorolysis of thymidine (dThd) to thymine and 2-deoxy-α-d-ribose-1-phosphate (2dR1P). HTP is a key enzyme in the pyrimidine salvage pathway involved in dThd homeostasis in cells.

Regulated entity: 2-deoxy-D-ribofuranose 1-phosphate(2-)
Identifier: ChEBI:58576